A pathway curated in 105 organisms.

Members:
- GMP reductase (EC 1.7.1.7), 5 proteins: IMP + NH4(+) + NADP(+) = GMP + NADPH + 2 H(+)

Sub-pathway: IMP from AMP
Step 1 of 1:
- AMP deaminase 1 (EC 3.5.4.6), 5 proteins: AMP + H2O + H(+) = IMP + NH4(+)
- AMP deaminase (EC 3.5.4.6), 4 proteins: AMP + H2O + H(+) = IMP + NH4(+)
- AMP deaminase 2 (EC 3.5.4.6), 3 proteins: AMP + H2O + H(+) = IMP + NH4(+)
- AMP deaminase 3 (EC 3.5.4.6), 3 proteins: AMP + H2O + H(+) = IMP + NH4(+)
- Probable AMP deaminase (EC 3.5.4.6), 1 protein: AMP + H2O + H(+) = IMP + NH4(+)

Sub-pathway: IMP from hypoxanthine
Step 1 of 1:
- Hypoxanthine-guanine phosphoribosyltransferase (EC 2.4.2.8), 49 proteins: IMP + diphosphate = hypoxanthine + 5-phospho-alpha-D-ribose 1-diphosphate; GMP + diphosphate = guanine + 5-phospho-alpha-D-ribose 1-diphosphate
- Hypoxanthine/guanine phosphoribosyltransferase (EC 2.4.2.8), 37 proteins: IMP + diphosphate = hypoxanthine + 5-phospho-alpha-D-ribose 1-diphosphate; GMP + diphosphate = guanine + 5-phospho-alpha-D-ribose 1-diphosphate
- Hypoxanthine phosphoribosyltransferase (EC 2.4.2.8), 8 proteins: IMP + diphosphate = hypoxanthine + 5-phospho-alpha-D-ribose 1-diphosphate; GMP + diphosphate = guanine + 5-phospho-alpha-D-ribose 1-diphosphate
- Hypoxanthine-guanine-xanthine phosphoribosyltransferase (EC 2.4.2.22, 2.4.2.8), 4 proteins: IMP + diphosphate = hypoxanthine + 5-phospho-alpha-D-ribose 1-diphosphate; GMP + diphosphate = guanine + 5-phospho-alpha-D-ribose 1-diphosphate; XMP + diphosphate = xanthine + 5-phospho-alpha-D-ribose 1-diphosphate

Sub-pathway: IMP from inosine
Step 1 of 1:
- Guanosine-inosine kinase (EC 2.7.1.73), 4 proteins: guanosine + ATP = GMP + ADP + H(+); inosine + ATP = IMP + ADP + H(+)

Pathway: IMP biosynthesis via salvage pathway (purine metabolism).
